Reaction: NAD+ + 2-Dehydro-3-deoxy-D-arabinonate <-> NADH + H+ + 2,4-Didehydro-3-deoxy-D-arabinonate (SABIO-RK)
MetaNetX Reaction: MNXR129507

Xanthomonas campestris: With NAD(+) or NADP(+) as acceptor (EC 1.1.1), XCC4069 (Q8P3K2). Source: Evolution of Enzymatic Activities in the Enolase Superfamily: l-Fuconate Dehydratase from Xanthomonas campestris (PMID 17144652).
  NAD+ + 2-Dehydro-3-deoxy-D-arabinonate => 2,4-Didehydro-3-deoxy-D-arabinonate + H+ + NADH; recombinant; pH 7.5, 25 °C; Km(2-Dehydro-3-deoxy-D-arabinonate) 0.0021 ± 0.0009 M, kcat/Km(2-Dehydro-3-deoxy-D-arabinonate) 3500 M^-1 s^-1, kcat 7.3 ± 1.1 s^-1, concentration(NAD+) 0.0015 M